# Nek5 (NIMA (never in mitosis gene a)-related expressed kinase 5)

Organism: Mus musculus
Source: PhosphoSitePlus kinase-substrate dataset
Notation: residue and position, then seven residues on each side, with modifiable residues in lower case

Substrates (1):
- Ttll4 (tubulin tyrosine ligase-like family, member 4): S1136 KKsQAGLsPIsRKTL (in vivo, human kinase); T813 YSVNKKNtEyQANAD in TTL (in vivo, human kinase); Y815 VNKKNtEyQANADET in TTL (in vivo, human kinase); S1139 QAGLsPIsRKTLSSR (in vivo, human kinase); T968 PRDKCQMtPEHFTAQ (in vivo, human kinase)
